Regulon: NmlR regulon
Organism: Streptococcus agalactiae 2603V/R
Source: RegPrecise 3
Regulator type: Transcription factor
Regulation mode: activator
Size: 4 genes in 2 operons
Method: comparative genomics reconstruction; positions are relative to the first gene's start codon
Biological process: Carbonyl stress response
Effector: Methylglyoxal; Formaldehyde; Nitric oxide
Regulator family: MerR
Regulator locus tag: SAG0427
Regulog: NmlR - Streptococcaceae

Regulated operons:
- adhC. Site: CCTTGACTTGGAGTTAACT at -66 (score 6.8). Genes: adhC (SAG0429): Alcohol dehydrogenase, zinc-containing (EC 1.1.1.1).
- adhC-nmlR-yphH. Site: TCTTGACTTGAAGTTAACT at -58 (score 6.8). Genes: adhC (SAG0428): Alcohol dehydrogenase, zinc-containing (EC 1.1.1.1); nmlR (SAG0427): Carbonyl stress response transcriptional regulator, MerR family; yphH (SAG0426): Hypothetical protein.
